Pentose phosphate pathway in Cronobacter sakazakii (strain ATCC BAA-894) (Enterobacter sakazakii)

Class: Carbohydrate degradation

Sub-pathway: D-ribulose 5-phosphate from D-glucose 6-phosphate (oxidative stage)
Step 2 of 3: 6-phosphogluconolactonase, gene pgl (ESA_02577), UniProt A7MIZ2, EC 3.1.1.31
  6-phospho-D-glucono-1,5-lactone + H2O = 6-phospho-D-gluconate + H(+) [RHEA:12556]
  Function: Catalyzes the hydrolysis of 6-phosphogluconolactone to 6-phosphogluconate.
  Evidence for the pathway: by sequence model
